DOCK6 (Homo sapiens): relations recorded in PhosphoSitePlus

DOCK6 has its phosphorylation controlled by AKT1 [PMID 23462102, 24719451, 27251275].